Thioglycolates
Rattus norvegicus, Comparative Toxicogenomics Database, MeSH D013864

Thioglycolates results in increased expression of mRNA:
- Mst1 (PMID 8074719)
